References for The Artificial Respiratory Chain in Polymer Compartments (ARC-PC) Family (TC 3.F.7)

Marušič, N., L. Otrin, Z. Zhao, R.B. Lira, F.L. Kyrilis, F. Hamdi, P.L. Kastritis, T. Vidaković-Koch, I. Ivanov, K. Sundmacher, and R. Dimova. (2020). Constructing artificial respiratory chain in polymer compartments: Insights into the interplay between oxidase and the membrane. Proc. Natl. Acad. Sci. USA 117: 15006-15017.